Regulon: CadR-PbrR regulon
Species: Zymomonas mobilis subsp. mobilis ZM4
Database: RegPrecise 3
Biological process: Lead resistance; Cadmium resistance
Effector: Lead ion, (Pb2+); Cadmium, ion (Cd2+)
Regulator family: MerR
Regulator locus tag: ZMO0203
Regulog: CadR-PbrR - Sphingomonadales
Regulator type: Transcription factor
Regulation mode: activator
Size: 1 genes in 1 operons
Method: comparative genomics reconstruction; positions are relative to the first gene's start codon

Regulated operons:
Operon czcD
  Site: ACCCTATAGTAACTATAGACT at -60 (score 5)
  czcD (ZMO0204): Co/Zn/Cd efflux protein
